N'-nitrosonornicotine
Mus musculus, Comparative Toxicogenomics Database, MeSH C008655

Effects on cell and tissue processes:
- dibenzo(a,l)pyrene promotes the reaction [N'-nitrosonornicotine results in increased cellular response to DNA damage stimulus], in Tongue (PMID 31433626)
- dibenzo(a,l)pyrene promotes the reaction [[N'-nitrosonornicotine results in increased cellular response to DNA damage stimulus] which results in increased mutagenesis of Guanine Nucleotides], in Tongue (PMID 31433626)
- N'-nitrosonornicotine promotes the reaction [dibenzo(a,l)pyrene results in increased cellular response to DNA damage stimulus], in Tongue (PMID 31433626)
- N'-nitrosonornicotine promotes the reaction [[dibenzo(a,l)pyrene results in increased cellular response to DNA damage stimulus] which results in increased mutagenesis of Guanine Nucleotides], in Tongue (PMID 31433626)
- N'-nitrosonornicotine results in increased cellular response to DNA damage stimulus, in Tongue (PMID 31433626)
- dibenzo(a,l)pyrene promotes the reaction [N'-nitrosonornicotine results in increased DNA modification], in Tongue (PMID 31433626)
- dibenzo(a,l)pyrene promotes the reaction [[N'-nitrosonornicotine results in increased DNA modification] which results in increased mutagenesis of Guanine Nucleotides], in Tongue (PMID 31433626)
- N'-nitrosonornicotine promotes the reaction [dibenzo(a,l)pyrene results in increased DNA modification], in Tongue (PMID 31433626)
- N'-nitrosonornicotine promotes the reaction [[dibenzo(a,l)pyrene results in increased DNA modification] which results in increased mutagenesis of Guanine Nucleotides], in Tongue (PMID 31433626)
- N'-nitrosonornicotine results in increased DNA modification, in Tongue (PMID 31433626)
- [N'-nitrosonornicotine results in increased DNA modification] which results in increased mutagenesis of Guanine Nucleotides, in Tongue (PMID 31433626)
